Regulon: MngR regulon
Organism: Escherichia coli K-12 MG1655
Source: RegulonDB 14.5
Regulator type: transcription factor
Targets: 3 genes (0 activated, 3 repressed, 0 both)
Sequences: binding site in capitals, flanks in lower case
According to microarray analysis, the "mannosyl-d-glycerate regulator," MngR, regulates only two genes, mngA and mngB, involved in 2-O-α-mannosyl-D-glycerate utilization . This regulator also autoregulates its own synthesis . Previously, MngR, also called FarR, for fatty acyl-responsive regulator, had been proposed to regulate genes involved in the citric acid cycle in response to fatty acids, which release MngR from its DNA-binding site . However, when it was found that this protein only regulates two genes, the suggestion was rejected and it was proposed that probably high concentrations of fatty acids could degrade the protein instead of it binding to the regulator . MngR belongs to the GntR family of transcriptional regulators and has a helix-turn-helix motif in the N-terminal domain and a UbiC transcription regulator-associated domain that is predicted to be a sensor for small molecules.
Encoded by: mngR
Also called: YbgB; FarR; MngR
Active forms: DNA-binding transcriptional repressor MngR

Regulated transcription units and genes:
- mngAB (promoter mngAp, sigma32): mngA, 2-O-α-mannosyl-D-glycerate specific PTS enzyme II; mngB, α-mannosidase
    repressor, site agtatctcatTAATACGAATTTAACCATTATGcccgataaat at 90.5 from the transcription start; strong evidence (a person inferred or reviewed a computer inference of sequence function based on similarity to a consensus sequence.; binding of purified proteins; gene expression analysis). PMID 14645248, 7805834
    repressor, site atcctgtaaaTAATACAAATACAATACAAATAatttcaatca at 134.5 from the transcription start; strong evidence (a person inferred or reviewed a computer inference of sequence function based on similarity to a consensus sequence.; binding of purified proteins; gene expression analysis; high-throughput dna affinity purification (dap) sequencing). PMID 14645248, 7805834, 34824476
- mngR (promoter mngRp, sigma70): mngR, DNA-binding transcriptional repressor MngR
    repressor, site tgattgaaatTATTTGTATTGTATTTGTATTAtttacaggat at -18.5 from the transcription start; strong evidence (a person inferred or reviewed a computer inference of sequence function based on similarity to a consensus sequence.; binding of purified proteins; gene expression analysis; high-throughput dna affinity purification (dap) sequencing). PMID 14645248, 34824476, 7805834
    repressor, site atttatcgggCATAATGGTTAAATTCGTATTAatgagatact at 26.5 from the transcription start; strong evidence (a person inferred or reviewed a computer inference of sequence function based on similarity to a consensus sequence.; binding of purified proteins). PMID 14645248, 7805834
